RBX1
Organism: Homo sapiens
Identifier: P62877
Protein name: E3 ubiquitin-protein ligase RBX1

Regulation collected from pathway and interaction resources:
- UBE2D1 (Ubiquitin-conjugating enzyme E2 D1) acts on RBX1 [ACSN, BioGRID, HINT; PMID 12820959, 15340381, 15668399, 18381890, 18997815, 32333926, 34161281, 10713156, 12504025, 12925736, 15103331, 15107402, 15572695, 15983046, 18794347, 19158078, 19240029, 19412162, 19581926, 19767775, 19818716, 19995937, 20081843, 20160477, 20181953, 20181957, 20832730, 20852628, 21220517, 21242966, 21577200, 21670212, 21807946, 21822215, 22017877, 22323446, 22334663, 22608923, 22711876, 23085759, 23297342, 23370391, 23478441, 23750012, 23928698, 23962426, 23972993, 24022480, 24145166, 24292625, 24337577, 24438103, 24487962, 24667174, 24828503, 25043012, 25149538, 25585578, 25628365, 25654763, 25778398, 26100637, 26124108, 26407237, 26631746, 26990986, 27008177, 27203182, 27338790, 27565346, 27899653, 28049764, 28805820, 29142209, 29279382, 30190590, 30898011, 31560077, 32251415, 32493843, 32494016, 33010352, 34133717, 34195792, 34342229, 34352208, 34537235, 35947662, 36481790, 36585710]
- UBE2D3 (Ubiquitin-conjugating enzyme E2 D3) acts on RBX1 [ACSN, HINT; PMID 12820959, 15340381, 15668399, 18381890, 18997815, 11027288, 11245432, 12565873, 14676825, 15601839, 15949444, 16861890, 17965458, 18498745, 18851830, 19782033, 20484041, 20596027, 20638939, 21035370, 21228219, 21572392, 22113614, 22334663, 22570418, 23213400, 23357576, 23940030, 24157836, 24360965, 24667174, 25499913, 25542213, 25593308, 25721664, 25727006, 25883150, 25982117, 26085330, 26725323, 26818844, 27462452, 27716508, 27910872, 28614300, 29198712, 29738775, 29891922, 29999490, 30042095, 30237511, 31138683, 31560077, 31868589, 31911655, 32051583, 32140073, 32350066, 33288900, 34195792, 35231559, 35487060, 35982156, 36688959]
- UBE2D2 (Ubiquitin-conjugating enzyme E2 D2) acts on RBX1 [ACSN, BioGRID, HINT; PMID 12820959, 15340381, 15668399, 18381890, 18997815, 29079575, 36693379, 37926283, 11574546, 16751180, 17116465, 17452440, 17609381, 20625400, 20854419, 21070969, 21226479, 21828050, 22215675, 22334663, 23086937, 23387299, 23455478, 23607312, 23677995, 24210661, 24292625, 24298020, 24949976, 25278611, 25659039, 26475525, 27001857, 27220849, 27561354, 27621311, 27641145, 28114281, 30244836, 30352932, 31560077, 31772275, 33156908, 34133717, 34195792, 35551201, 36481790, 36585710]
- UBE2M (NEDD8-conjugating enzyme Ubc12) acts on RBX1 [ACSN, DIP, HINT, HuRI, IntAct, Lit-BM-17, SPIKE; PMID 12820959, 15340381, 15668399, 18381890, 18997815, 21765416, 11574546, 12565873, 16275327, 17132228, 18826954, 19245792, 19250909, 20353940, 24949976, 25912140, 29499133, 29958295, 35982156, 19549727, 32296183]
- UBE2R2 (Ubiquitin-conjugating enzyme E2 R2) acts on RBX1 [ACSN, HINT; PMID 12820959, 15340381, 15668399, 18381890, 18997815, 23453757, 27044868, 30244836, 31868589, 33288957, 34195792, 36805027, 38326650, 38382526]
- UBE2L3 (Ubiquitin-conjugating enzyme E2 L3) acts on RBX1 [ACSN, BioGRID, HINT; PMID 12820959, 15340381, 15668399, 18381890, 18997815, 15113913, 21572392, 25654763, 25778398, 27565346, 30244836, 32493843, 36715408]
- RPS6KB1 (Ribosomal protein S6 kinase beta-1) acts on RBX1 [ACSN; PMID 11108711, 12713446, 15905173, 16286006, 17052453, 17053147, 18423201, 19339977, 19720745, 20647036, 20832730, 21233202]
- UBE2G1 (Ubiquitin-conjugating enzyme E2 G1) acts on RBX1 [ACSN, HINT; PMID 12820959, 15340381, 15668399, 18381890, 18997815, 21068446, 22323446, 23928698, 30042095, 31868589, 33288957, 34195792]
- CAND1 (Cullin-associated NEDD8-dissociated protein 1) inhibits RBX1 [ACSN, HINT, HPRD, Lit-BM-17, SPIKE; PMID 12504025, 12504026, 15537541, 12609982, 29499133, 37028429, 37339624, 38332366, 18826954, 17145710]
- UBE2G2 (Ubiquitin-conjugating enzyme E2 G2) acts on RBX1 [ACSN, HINT; PMID 12820959, 15340381, 15668399, 18381890, 18997815, 21068446, 23370391, 34195792]
- BIRC6+RPS27A complex activates RBX1 [SIGNOR; PMID 34199813]
- BIRC6+UBA52 complex activates RBX1 [SIGNOR; PMID 34199813]
- BIRC6+UBB complex activates RBX1 [SIGNOR; PMID 34199813]
- BIRC6+UBC complex activates RBX1 [SIGNOR; PMID 34199813]
- HSPB1 (Heat shock protein beta-1) activates RBX1 [Lit-BM-17, Wang; PMID 25277244]
- RPS27A+UBE2A complex activates RBX1 [SIGNOR; PMID 34199813]
- RPS27A+UBE2B complex activates RBX1 [SIGNOR; PMID 34199813]
- RPS27A+UBE2C complex activates RBX1 [SIGNOR; PMID 34199813]
- RPS27A+UBE2D1 complex activates RBX1 [SIGNOR; PMID 34199813]
- RPS27A+UBE2D2 complex activates RBX1 [SIGNOR; PMID 34199813]
- RPS27A+UBE2D3 complex activates RBX1 [SIGNOR; PMID 34199813]
- RPS27A+UBE2D4 complex activates RBX1 [SIGNOR; PMID 34199813]
- RPS27A+UBE2E1 complex activates RBX1 [SIGNOR; PMID 34199813]
- RPS27A+UBE2E2 complex activates RBX1 [SIGNOR; PMID 34199813]
- RPS27A+UBE2E3 complex activates RBX1 [SIGNOR; PMID 34199813]
- RPS27A+UBE2G1 complex activates RBX1 [SIGNOR; PMID 34199813]
- RPS27A+UBE2G2 complex activates RBX1 [SIGNOR; PMID 34199813]
- RPS27A+UBE2H complex activates RBX1 [SIGNOR; PMID 34199813]
- RPS27A+UBE2I complex activates RBX1 [SIGNOR; PMID 34199813]
- RPS27A+UBE2J1 complex activates RBX1 [SIGNOR; PMID 34199813]
- RPS27A+UBE2J2 complex activates RBX1 [SIGNOR; PMID 34199813]
- RPS27A+UBE2K complex activates RBX1 [SIGNOR; PMID 34199813]
- RPS27A+UBE2L3 complex activates RBX1 [SIGNOR; PMID 34199813]
- RPS27A+UBE2L5 complex activates RBX1 [SIGNOR; PMID 34199813]
- RPS27A+UBE2L6 complex activates RBX1 [SIGNOR; PMID 34199813]
- RPS27A+UBE2M complex activates RBX1 [SIGNOR; PMID 34199813]
- RPS27A+UBE2N complex activates RBX1 [SIGNOR; PMID 34199813]
- RPS27A+UBE2NL complex activates RBX1 [SIGNOR; PMID 34199813]
- RPS27A+UBE2Q1 complex activates RBX1 [SIGNOR; PMID 34199813]
- RPS27A+UBE2Q2 complex activates RBX1 [SIGNOR; PMID 34199813]
- RPS27A+UBE2R2 complex activates RBX1 [SIGNOR; PMID 34199813]
- RPS27A+UBE2S complex activates RBX1 [SIGNOR; PMID 34199813]
- RPS27A+UBE2T complex activates RBX1 [SIGNOR; PMID 34199813]
- RPS27A+UBE2U complex activates RBX1 [SIGNOR; PMID 34199813]
- RPS27A+UBE2V1 complex activates RBX1 [SIGNOR; PMID 34199813]
- RPS27A+UBE2V2 complex activates RBX1 [SIGNOR; PMID 34199813]
- RPS27A+UBE2W complex activates RBX1 [SIGNOR; PMID 34199813]
- RPS27A+UBE2Z complex activates RBX1 [SIGNOR; PMID 34199813]
- UBA52+UBE2A complex activates RBX1 [SIGNOR; PMID 34199813]
- UBA52+UBE2B complex activates RBX1 [SIGNOR; PMID 34199813]
- UBA52+UBE2C complex activates RBX1 [SIGNOR; PMID 34199813]
- UBA52+UBE2D1 complex activates RBX1 [SIGNOR; PMID 34199813]
- UBA52+UBE2D2 complex activates RBX1 [SIGNOR; PMID 34199813]
- UBA52+UBE2D3 complex activates RBX1 [SIGNOR; PMID 34199813]
- UBA52+UBE2D4 complex activates RBX1 [SIGNOR; PMID 34199813]
- UBA52+UBE2E1 complex activates RBX1 [SIGNOR; PMID 34199813]
- UBA52+UBE2E2 complex activates RBX1 [SIGNOR; PMID 34199813]
- UBA52+UBE2E3 complex activates RBX1 [SIGNOR; PMID 34199813]
- UBA52+UBE2G1 complex activates RBX1 [SIGNOR; PMID 34199813]
- UBA52+UBE2G2 complex activates RBX1 [SIGNOR; PMID 34199813]
- UBA52+UBE2H complex activates RBX1 [SIGNOR; PMID 34199813]
- UBA52+UBE2I complex activates RBX1 [SIGNOR; PMID 34199813]
- UBA52+UBE2J1 complex activates RBX1 [SIGNOR; PMID 34199813]
- UBA52+UBE2J2 complex activates RBX1 [SIGNOR; PMID 34199813]
- UBA52+UBE2K complex activates RBX1 [SIGNOR; PMID 34199813]
- UBA52+UBE2L3 complex activates RBX1 [SIGNOR; PMID 34199813]
- UBA52+UBE2L5 complex activates RBX1 [SIGNOR; PMID 34199813]
- UBA52+UBE2L6 complex activates RBX1 [SIGNOR; PMID 34199813]
- UBA52+UBE2M complex activates RBX1 [SIGNOR; PMID 34199813]
- UBA52+UBE2N complex activates RBX1 [SIGNOR; PMID 34199813]
- UBA52+UBE2NL complex activates RBX1 [SIGNOR; PMID 34199813]
- UBA52+UBE2Q1 complex activates RBX1 [SIGNOR; PMID 34199813]
- UBA52+UBE2Q2 complex activates RBX1 [SIGNOR; PMID 34199813]
- UBA52+UBE2R2 complex activates RBX1 [SIGNOR; PMID 34199813]
- UBA52+UBE2S complex activates RBX1 [SIGNOR; PMID 34199813]
- UBA52+UBE2T complex activates RBX1 [SIGNOR; PMID 34199813]
- UBA52+UBE2U complex activates RBX1 [SIGNOR; PMID 34199813]
- UBA52+UBE2V1 complex activates RBX1 [SIGNOR; PMID 34199813]
- UBA52+UBE2V2 complex activates RBX1 [SIGNOR; PMID 34199813]
- UBA52+UBE2W complex activates RBX1 [SIGNOR; PMID 34199813]
- UBA52+UBE2Z complex activates RBX1 [SIGNOR; PMID 34199813]
- UBB+UBE2A complex activates RBX1 [SIGNOR; PMID 34199813]
- UBB+UBE2B complex activates RBX1 [SIGNOR; PMID 34199813]
- UBB+UBE2C complex activates RBX1 [SIGNOR; PMID 34199813]
- UBB+UBE2D1 complex activates RBX1 [SIGNOR; PMID 34199813]
- UBB+UBE2D2 complex activates RBX1 [SIGNOR; PMID 34199813]
- UBB+UBE2D3 complex activates RBX1 [SIGNOR; PMID 34199813]
- UBB+UBE2D4 complex activates RBX1 [SIGNOR; PMID 34199813]
- UBB+UBE2E1 complex activates RBX1 [SIGNOR; PMID 34199813]
- UBB+UBE2E2 complex activates RBX1 [SIGNOR; PMID 34199813]
- UBB+UBE2E3 complex activates RBX1 [SIGNOR; PMID 34199813]
- UBB+UBE2G1 complex activates RBX1 [SIGNOR; PMID 34199813]
- UBB+UBE2G2 complex activates RBX1 [SIGNOR; PMID 34199813]
- UBB+UBE2H complex activates RBX1 [SIGNOR; PMID 34199813]
- UBB+UBE2I complex activates RBX1 [SIGNOR; PMID 34199813]
- UBB+UBE2J1 complex activates RBX1 [SIGNOR; PMID 34199813]
- UBB+UBE2J2 complex activates RBX1 [SIGNOR; PMID 34199813]
- UBB+UBE2K complex activates RBX1 [SIGNOR; PMID 34199813]
- UBB+UBE2L3 complex activates RBX1 [SIGNOR; PMID 34199813]
- UBB+UBE2L5 complex activates RBX1 [SIGNOR; PMID 34199813]
- UBB+UBE2L6 complex activates RBX1 [SIGNOR; PMID 34199813]
- UBB+UBE2M complex activates RBX1 [SIGNOR; PMID 34199813]
- UBB+UBE2N complex activates RBX1 [SIGNOR; PMID 34199813]
- UBB+UBE2NL complex activates RBX1 [SIGNOR; PMID 34199813]
- UBB+UBE2Q1 complex activates RBX1 [SIGNOR; PMID 34199813]
- UBB+UBE2Q2 complex activates RBX1 [SIGNOR; PMID 34199813]
- UBB+UBE2R2 complex activates RBX1 [SIGNOR; PMID 34199813]
- UBB+UBE2S complex activates RBX1 [SIGNOR; PMID 34199813]
- UBB+UBE2T complex activates RBX1 [SIGNOR; PMID 34199813]
- UBB+UBE2U complex activates RBX1 [SIGNOR; PMID 34199813]
- UBB+UBE2V1 complex activates RBX1 [SIGNOR; PMID 34199813]
- UBB+UBE2V2 complex activates RBX1 [SIGNOR; PMID 34199813]
- UBB+UBE2W complex activates RBX1 [SIGNOR; PMID 34199813]
- UBB+UBE2Z complex activates RBX1 [SIGNOR; PMID 34199813]
- UBC+UBE2A complex activates RBX1 [SIGNOR; PMID 34199813]
- UBC+UBE2B complex activates RBX1 [SIGNOR; PMID 34199813]
- UBC+UBE2C complex activates RBX1 [SIGNOR; PMID 34199813]
- UBC+UBE2D1 complex activates RBX1 [SIGNOR; PMID 34199813]
- UBC+UBE2D2 complex activates RBX1 [SIGNOR; PMID 34199813]
- UBC+UBE2D3 complex activates RBX1 [SIGNOR; PMID 34199813]
- UBC+UBE2D4 complex activates RBX1 [SIGNOR; PMID 34199813]
- UBC+UBE2E1 complex activates RBX1 [SIGNOR; PMID 34199813]
- UBC+UBE2E2 complex activates RBX1 [SIGNOR; PMID 34199813]
- UBC+UBE2E3 complex activates RBX1 [SIGNOR; PMID 34199813]
- UBC+UBE2G1 complex activates RBX1 [SIGNOR; PMID 34199813]
- UBC+UBE2G2 complex activates RBX1 [SIGNOR; PMID 34199813]
- UBC+UBE2H complex activates RBX1 [SIGNOR; PMID 34199813]
- UBC+UBE2I complex activates RBX1 [SIGNOR; PMID 34199813]
- UBC+UBE2J1 complex activates RBX1 [SIGNOR; PMID 34199813]
- UBC+UBE2J2 complex activates RBX1 [SIGNOR; PMID 34199813]
- UBC+UBE2K complex activates RBX1 [SIGNOR; PMID 34199813]
- UBC+UBE2L3 complex activates RBX1 [SIGNOR; PMID 34199813]
- UBC+UBE2L5 complex activates RBX1 [SIGNOR; PMID 34199813]
- UBC+UBE2L6 complex activates RBX1 [SIGNOR; PMID 34199813]
- UBC+UBE2M complex activates RBX1 [SIGNOR; PMID 34199813]
- UBC+UBE2N complex activates RBX1 [SIGNOR; PMID 34199813]
- UBC+UBE2NL complex activates RBX1 [SIGNOR; PMID 34199813]
- UBC+UBE2Q1 complex activates RBX1 [SIGNOR; PMID 34199813]
- UBC+UBE2Q2 complex activates RBX1 [SIGNOR; PMID 34199813]
- UBC+UBE2R2 complex activates RBX1 [SIGNOR; PMID 34199813]
- UBC+UBE2S complex activates RBX1 [SIGNOR; PMID 34199813]
- UBC+UBE2T complex activates RBX1 [SIGNOR; PMID 34199813]
- UBC+UBE2U complex activates RBX1 [SIGNOR; PMID 34199813]
- UBC+UBE2V1 complex activates RBX1 [SIGNOR; PMID 34199813]
- UBC+UBE2V2 complex activates RBX1 [SIGNOR; PMID 34199813]
- UBC+UBE2W complex activates RBX1 [SIGNOR; PMID 34199813]
- UBC+UBE2Z complex activates RBX1 [SIGNOR; PMID 34199813]
- USP15 (Ubiquitin carboxyl-terminal hydrolase 15) activates RBX1 [SPIKE; PMID 18926707]
- Signalling regulators without a cited paper, each activates RBX1: ADRM1, IDE, PAAF1, POMP, PSMA1, PSMA2, PSMA3, PSMA4, PSMA5, PSMA6, PSMA7, PSMA8, PSMB1, PSMB10, PSMB11, PSMB2, PSMB3, PSMB4, PSMB5, PSMB6, PSMB7, PSMB8, PSMB9, PSMC1, PSMC2, PSMC3, PSMC4, PSMC5, PSMC6, PSMD1, PSMD10, PSMD11, PSMD12, PSMD13, PSMD14, PSMD2, PSMD3, PSMD4, PSMD5, PSMD6, PSMD7, PSMD8, PSMD9, PSME1, PSME2, PSME3, PSME4, PSMF1, RAD23B, SEM1, SLC10A2, TRIP12, UBE3A, UBE3C, UBQLN1, UBR1, UBXN1, UCHL5 [Wang]; KAT7, RPS6KA1 [Cui2007, Wang]
- AR (Androgen receptor) regulates transcription of RBX1 [HTRIdb; PMID 20610535]
- NFE2L2 (Nuclear factor erythroid 2-related factor 2) induces transcription of RBX1 [ExTRI, NTNU.Curated; PMID 20452971]
- hsa-miR-194-5p targets the mRNA of RBX1 [miRTarBase; PMID 25412959]
- Small molecules without a cited paper, each acts on RBX1: 134780, 216326, 3385, 41867, 5426 [CancerDrugsDB]
- Binding partners, no direction known: AR [Cui2007, Wang]; CDC34 [BioGRID, DIP, HINT; PMID 11675391, 16322693, 24129577, 27405755, 34562363, 24316736, 10713156, 10748083, 11463388, 11927591, 12435635, 12565873, 12813041, 12840033, 14532120, 14578910, 14739463, 15327770, 15531760, 15980415, 16009132, 16123592, 16338364, 16825193, 16861890, 17698585, 17965458, 18239684, 18723677, 18805092, 18851830, 19112177, 19581926, 19933270, 19956254, 20081843, 20160477, 20353940, 20596027, 20638939, 20832730, 21070969, 21130766, 21220517, 21841822, 22017877, 22113614, 22334663, 22608923, 22669845, 22711876, 22959436, 23297342, 23478441, 23589337, 23770852, 23910095, 23972993, 24667174, 25149538, 25202122, 25515538, 26407237, 26649820, 26818844, 27001857, 27008177, 27203182, 27561354, 27565346, 27910872, 28049764, 28614300, 28805820, 30242702, 30926793, 31167929, 32086376, 32345600, 34195792]; CUL2 [BioGRID, HINT, HuRI, IntAct, Lit-BM-17, SPIKE; PMID 25540389, 28591624, 10230407, 10579999, 15601820, 17132228, 17183367, 19250909, 19327355, 21778237, 21822215, 29547696, 29958295, 31444342, 33961781, 34700328, 37844242, 38326650, 38360992, 38382526, 38670995, 32296183, 11861641, 12149480, 12481031, 15448697, 22405651]; CUL3 [HINT, HPRD, IntAct, NRF2ome; PMID 17543862, 19250909, 19256485, 19617556, 25278611, 25619834, 29958295, 34591642, 34878901, 37788672, 38332366, 38710693, 11311237, 10230406, 15572695]; CUL4A [HINT, HPRD, Lit-BM-17, SPIKE; PMID 10230407, 15448697, 16964240, 19250909, 22157821, 26976604, 27203177, 27203182, 29958295, 30352932, 30945288, 33961781, 34595758, 18593899, 11861641, 12481031, 17452440, 19287380, 19295130, 22405651, 22474075, 16189514]; CUL4B [HINT, HPRD, IntAct, SPIKE; PMID 19250909, 23238014, 26496610, 28446751, 29499938, 30945288, 31973889, 33961781, 34026424, 12609982, 17145710]; CUL5 [HINT, HPRD, IntAct, Lit-BM-17, SPIKE, Wang; PMID 10230407, 14564014, 18805092, 19250909, 25912140, 35551201, 11861641, 15574593, 22405651]; CUL7 [HINT, HPRD, InnateDB; PMID 10531037, 12481031, 12904573, 33961781, 35982156]; DDB1 [HINT, Lit-BM-17; PMID 16473935, 16751180, 20870715, 22118460, 35271311, 15448697, 16678110]; ELOB [HINT, SPIKE, Wang; PMID 12149480, 35551201, 38670995, 17145710]; ELOC [HINT, SPIKE, Wang; PMID 12149480, 35551201, 17145710]; FBH1 [HINT, HPRD, SPIKE; PMID 15118074, 33961781, 11956208, 16189514]; FBXO11 [HINT, SPIKE; PMID 17098746, 22113614, 33961781, 17145710]; FBXO33 [DOMINO, SPIKE; PMID 16797541]; FEM1B [HINT, InnateDB; PMID 15601820, 33961781, 38670995]; GLMN [HINT, HuRI, IntAct, Lit-BM-17; PMID 22405651, 22748924, 33961781, 32296183]; RBX1 [CancerCellMap, HINT; PMID 11359933, 12565873, 21765416, 38670995]; SESN2 [HINT, IntAct; PMID 23274085, 29294217]; SKP1 [CancerCellMap, HINT, HPRD, SPIKE, Wang; PMID 11359933, 11245432, 11961546, 12813041, 12840033, 15452136, 29499133, 33692209, 10531037, 12481031, 16189514]; SKP2 [HINT, IntAct, SPIKE, Wang; PMID 11245432, 18239684, 18667692, 29499133, 33961781]; SMAD4 [Cui2007, Wang]; VHL [HINT, HPRD, InnateDB, IntAct, SPIKE; PMID 15601820, 17353931, 33567268, 17145710]

Intercellular roles and location: intracellular
NetPath pathways: Notch; Transforming growth factor beta (TGF-beta) receptor
SignaLink pathways: Hedgehog